Regulated entity: RNF170
Type: protein
Organism: Homo sapiens
Identifier: Q96K19
Protein name: E3 ubiquitin-protein ligase RNF170

Curated causal relations that act on it:
- Erlin (complex: ERLIN1, ERLIN2) up-regulates the activity of RNF170 by binding.
  Evidence (PMID 21610068; Homo sapiens, HeLa cell): In summary, here we present evidence that RNF170 is an E3 ligase that mediates IP3 receptor ubiquitination and processing by the UPP and that it is recruited to activated IP3 receptors by the erlin1/2 complex to which it is constitutively bound.
- Ub:E2 (complex: E2 conjugating enzyme, Ubiquitin) up-regulates the activity of RNF170 by ubiquitination.
  Evidence (PMID 34199813; Homo sapiens): The ubiquitination process is mediated sequentially by three classes of enzymes consisting of a Ub-activating enzyme E1, a Ub-conjugating enzyme E2, and a Ub ligase E3. Ub is first activated by E1 in an adenosine 5′-triphosphate (ATP)-dependent manner t